Reaction: NADH + H+ + O2 + Kynurenate <-> NAD+ + 7,8-Dihydro-7,8-dihydroxykynurenate (SABIO-RK)